Paper: PMC3373433
Pathway figure: Synthesis of taxadiene 5Alpha- and 5Beta-ols (26 and 28)
